Compound: alpha-2,8-Linked polymer of sialic acid
KEGG compound C04466
Also called: Poly(sialoside)

Properties:
- Formula: (C10H14NO8R)n

Reactions:
- Acetyl-CoA + alpha-2,8-Linked polymer of sialic acid <=> CoA + Polysialic acid acetylated at O-7 (R04484, EC 2.3.1.136)
- Acetyl-CoA + alpha-2,8-Linked polymer of sialic acid <=> CoA + Polysialic acid acetylated at O-9 (R07249, EC 2.3.1.136)

Comment:
- Generic compound in reaction hierarchy
- R = CH3 or CH2OH
- Hydroxy groups may be also acylated.

Cross-references:
- PubChem: 7089
